Organism: Saccharomyces cerevisiae S288C
Source: YHTP2008, clusters from affinity purification and mass spectrometry

Subunits:
1. PCL7
2. PCL8
3. PHO80
4. PHO81
5. PHO85

Related known complex: Pho85p complex; cyclin-dependent protein kinase holoenzyme complex

Complex: High-throughput cluster 84